Left side:
- presqualene diphosphate [presqualene diphosphate(3−)]: CHEBI:57310; formula C30H49O7P2, charge -3; SMILES CC(C)=CCC/C(C)=C/CC/C(C)=C/[C@H]1[C@H](COP(=O)([O-])OP(=O)([O-])[O-])[C@@]1(C)CC/C=C(\C)CCC=C(C)C
Right side:
- 15-cis-4,4'-diapophytoene: CHEBI:62738; formula C30H48, charge 0; SMILES CC(C)=CCC/C(C)=C/CC/C(C)=C/C=C\C=C(/C)CC/C=C(\C)CCC=C(C)C
- diphosphate [diphosphate(3−)]: CHEBI:33019; formula HO7P2, charge -3; SMILES O=P([O-])([O-])OP(=O)([O-])O
Reaction SMILES (left to right): CC(C)=CCC/C(C)=C/CC/C(C)=C/[C@H]1[C@H](COP(=O)([O-])OP(=O)([O-])[O-])[C@@]1(C)CC/C=C(\C)CCC=C(C)C>>CC(C)=CCC/C(C)=C/CC/C(C)=C/C=C\C=C(/C)CC/C=C(\C)CCC=C(C)C.O=P([O-])([O-])OP(=O)([O-])O
Status: approved, chemically balanced.

Literature: PMID:18276850, PMID:16269684

These participants make up RHEA:31551: presqualene diphosphate = 15-cis-4,4'-diapophytoene + diphosphate
Cross-references: MetaCyc RXN-9301; KEGG R09793
Comment: RHEA:31551 part of RHEA:31547
